Nano-immunotherapy for each stage of cancer cellular immunity: which, why, and what?
Nano-immunotherapy for each stage of cancer cellular immunity: which, why, and what?. Shiyi Zuo, et al. Theranostics. 2021;11(15):7471-7487. PMC8210608, F2

Immunotherapies combing with nanotechnology. The seven steps of the cancer-immunity cycle are simplified into four parts. To present which immune step is associated, the current developments of nano-immunotherapy are divided into these four parts. Nano-immunotherapies acting on preparatory stage include tumor antigen releasing and presenting (by ETAs, cancer vaccines, CD47 blockade therapy), and T cells priming and activation (by artificial APCs, restoring co-stimulatory signals, cytokines therapy). The functions of nano-immunotherapies acting on the effector stage are CTL trafficking and infiltration (through eliminating physical barriers and signal barriers), and CTL recognition and killing (through disrupting the PD-1/PD-L1 pathway, CAR-T therapy and modulation the iTME). Besides, combination nano-immunotherapy consists of immunotherapies with different effects, making up for the deficiency of monotherapy in the immunity cycle.

Automatic matches of the figure's words to Homo sapiens gene names (unchecked): APCS, CD47, CD274, PDCD1, RPL17, CARTPT
